SBML model, repository arakkkkk/testrepo: Sivakumar2011 - Notch Signaling Pathway (part 4 of 5)

Organism: Mammalia
Publication: PMID 21978399
Annotated as: GO:0007219

Sivakumar2011 - Notch Signaling Pathway
Notch is a transmembrane receptor that mediates local cell-cell communication and coordinates a signaling cascade. It plays a key role in modulating cell fate decisions throughout the development of invertebrate and vertebrate species and the misregulation leads to a number of human diseases.
References:
Notch signaling: from the outside in.
Notch signaling in hematopoiesis and early lymphocyte development.
An overview of the Notch signalling pathway.
Notch and cancer: best to avoid the ups and downs.
Notch signaling: control of cell communication and cell fate.
This model is described in the article:
A systems biology approach to model neural stem cell regulation by notch, shh, wnt, and EGF signaling pathways.
Sivakumar KC, Dhanesh SB, Shobana S, James J, Mundayoor S.
Omics: a Journal of Integrative Biology. 2011; 15(10):729-737
Abstract:
The Notch, Sonic Hedgehog (Shh), Wnt, and EGF pathways have long been known to influence cell fate specification in the developing nervous system. Here we attempted to evaluate the contemporary knowledge about neural stem cell differentiation promoted by various drug-based regulations through a systems biology approach. Our model showed the phenomenon of DAPT-mediated antagonism of Enhancer of split [E(spl)] genes and enhancement of Shh target genes by a SAG agonist that were effectively demonstrated computationally and were consistent with experimental studies. However, in the case of model simulation of Wnt and EGF pathways, the model network did not supply any concurrent results with experimental data despite the fact that drugs were added at the appropriate positions. This paves insight into the potential of crosstalks between pathways considered in our study. Therefore, we manually developed a map of signaling crosstalk, which included the species connected by representatives from Notch, Shh, Wnt, and EGF pathways and highlighted the regulation of a single target gene, Hes-1, based on drug-induced simulations. These simulations provided results that matched with experimental studies. Therefore, these signaling crosstalk models complement as a tool toward the discovery of novel regulatory processes involved in neural stem cell maintenance, proliferation, and differentiation during mammalian central nervous system development. To our knowledge, this is the first report of a simple crosstalk map that highlights the differential regulation of neural stem cell differentiation and underscores the flow of positive and negative regulatory signals modulated by drugs.

206. TGN_reOR4_3: TGN_;Notch_:8/Fa;Notch_:9/;Notch_:12 => TGN_Fa;Notch_:8/Fa;Notch_:9/;Notch_:12
   modifier: TGN_OFUT1 (raises the rate)
   rate = OFUT1_kf_OR4_3 * s1_TGN_OFUT1 * s1_TGN_sO3 / ((1 + s1_cis_sO0 / OFUT1_Km_OR4_3 + s1_medial_sO0 / OFUT1_Km_OR4_3 + s1_trans_sO0 / OFUT1_Km_OR4_3 + s1_TGN_sO0 / OFUT1_Km_OR4_3) * OFUT1_Km_OR4_3)
207. TGN_reOR4_4: TGN_;Notch_:8/Fa;Notch_:9/Fa;Notch_:12 => TGN_Fa;Notch_:8/Fa;Notch_:9/Fa;Notch_:12
   modifier: TGN_OFUT1 (raises the rate)
   rate = OFUT1_kf_OR4_4 * s1_TGN_OFUT1 * s1_TGN_sO4 / ((1 + s1_cis_sO0 / OFUT1_Km_OR4_4 + s1_medial_sO0 / OFUT1_Km_OR4_4 + s1_trans_sO0 / OFUT1_Km_OR4_4 + s1_TGN_sO0 / OFUT1_Km_OR4_4) * OFUT1_Km_OR4_4)
208. TGN_reOR4_5: TGN_;Notch_:8/Fa;Notch_:9/GNb3Fa;Notch_:12 => TGN_Fa;Notch_:8/Fa;Notch_:9/GNb3Fa;Notch_:12
   modifier: TGN_OFUT1 (raises the rate)
   rate = OFUT1_kf_OR4_5 * s1_TGN_OFUT1 * s1_TGN_sO5 / ((1 + s1_cis_sO0 / OFUT1_Km_OR4_5 + s1_medial_sO0 / OFUT1_Km_OR4_5 + s1_trans_sO0 / OFUT1_Km_OR4_5 + s1_TGN_sO0 / OFUT1_Km_OR4_5) * OFUT1_Km_OR4_5)
209. TGN_reOR4_6: TGN_;Notch_:8/GNb3Fa;Notch_:9/;Notch_:12 => TGN_Fa;Notch_:8/GNb3Fa;Notch_:9/;Notch_:12
   modifier: TGN_OFUT1 (raises the rate)
   rate = OFUT1_kf_OR4_6 * s1_TGN_OFUT1 * s1_TGN_sO6 / ((1 + s1_cis_sO0 / OFUT1_Km_OR4_6 + s1_medial_sO0 / OFUT1_Km_OR4_6 + s1_trans_sO0 / OFUT1_Km_OR4_6 + s1_TGN_sO0 / OFUT1_Km_OR4_6) * OFUT1_Km_OR4_6)
210. TGN_reOR4_7: TGN_;Notch_:8/GNb3Fa;Notch_:9/Fa;Notch_:12 => TGN_Fa;Notch_:8/GNb3Fa;Notch_:9/Fa;Notch_:12
   modifier: TGN_OFUT1 (raises the rate)
   rate = OFUT1_kf_OR4_7 * s1_TGN_OFUT1 * s1_TGN_sO7 / ((1 + s1_cis_sO0 / OFUT1_Km_OR4_7 + s1_medial_sO0 / OFUT1_Km_OR4_7 + s1_trans_sO0 / OFUT1_Km_OR4_7 + s1_TGN_sO0 / OFUT1_Km_OR4_7) * OFUT1_Km_OR4_7)
211. TGN_reOR4_8: TGN_;Notch_:8/GNb3Fa;Notch_:9/GNb3Fa;Notch_:12 => TGN_Fa;Notch_:8/GNb3Fa;Notch_:9/GNb3Fa;Notch_:12
   modifier: TGN_OFUT1 (raises the rate)
   rate = OFUT1_kf_OR4_8 * s1_TGN_OFUT1 * s1_TGN_sO8 / ((1 + s1_cis_sO0 / OFUT1_Km_OR4_8 + s1_medial_sO0 / OFUT1_Km_OR4_8 + s1_trans_sO0 / OFUT1_Km_OR4_8 + s1_TGN_sO0 / OFUT1_Km_OR4_8) * OFUT1_Km_OR4_8)
212. TGN_reOR5_0: TGN_Fa;Notch_:8/;Notch_:9/;Notch_:12 => TGN_GNb3Fa;Notch_:8/;Notch_:9/;Notch_:12
   modifier: TGN_Fringe (raises the rate)
   rate = Fringe_kf_OR5_0 * s1_TGN_Fringe * s1_TGN_sO9 / ((1 + s1_cis_sO3 / Fringe_Km_OR5_0 + s1_medial_sO3 / Fringe_Km_OR5_0 + s1_trans_sO3 / Fringe_Km_OR5_0 + s1_TGN_sO3 / Fringe_Km_OR5_0) * Fringe_Km_OR5_0)
213. TGN_reOR5_1: TGN_Fa;Notch_:8/;Notch_:9/Fa;Notch_:12 => TGN_GNb3Fa;Notch_:8/;Notch_:9/Fa;Notch_:12
   modifier: TGN_Fringe (raises the rate)
   rate = Fringe_kf_OR5_1 * s1_TGN_Fringe * s1_TGN_sO10 / ((1 + s1_cis_sO3 / Fringe_Km_OR5_1 + s1_medial_sO3 / Fringe_Km_OR5_1 + s1_trans_sO3 / Fringe_Km_OR5_1 + s1_TGN_sO3 / Fringe_Km_OR5_1) * Fringe_Km_OR5_1)
214. TGN_reOR5_2: TGN_Fa;Notch_:8/;Notch_:9/GNb3Fa;Notch_:12 => TGN_GNb3Fa;Notch_:8/;Notch_:9/GNb3Fa;Notch_:12
   modifier: TGN_Fringe (raises the rate)
   rate = Fringe_kf_OR5_2 * s1_TGN_Fringe * s1_TGN_sO11 / ((1 + s1_cis_sO3 / Fringe_Km_OR5_2 + s1_medial_sO3 / Fringe_Km_OR5_2 + s1_trans_sO3 / Fringe_Km_OR5_2 + s1_TGN_sO3 / Fringe_Km_OR5_2) * Fringe_Km_OR5_2)
215. TGN_reOR5_3: TGN_Fa;Notch_:8/Fa;Notch_:9/;Notch_:12 => TGN_GNb3Fa;Notch_:8/Fa;Notch_:9/;Notch_:12
   modifier: TGN_Fringe (raises the rate)
   rate = Fringe_kf_OR5_3 * s1_TGN_Fringe * s1_TGN_sO12 / ((1 + s1_cis_sO3 / Fringe_Km_OR5_3 + s1_medial_sO3 / Fringe_Km_OR5_3 + s1_trans_sO3 / Fringe_Km_OR5_3 + s1_TGN_sO3 / Fringe_Km_OR5_3) * Fringe_Km_OR5_3)
216. TGN_reOR5_4: TGN_Fa;Notch_:8/Fa;Notch_:9/Fa;Notch_:12 => TGN_GNb3Fa;Notch_:8/Fa;Notch_:9/Fa;Notch_:12
   modifier: TGN_Fringe (raises the rate)
   rate = Fringe_kf_OR5_4 * s1_TGN_Fringe * s1_TGN_sO13 / ((1 + s1_cis_sO3 / Fringe_Km_OR5_4 + s1_medial_sO3 / Fringe_Km_OR5_4 + s1_trans_sO3 / Fringe_Km_OR5_4 + s1_TGN_sO3 / Fringe_Km_OR5_4) * Fringe_Km_OR5_4)
217. TGN_reOR5_5: TGN_Fa;Notch_:8/Fa;Notch_:9/GNb3Fa;Notch_:12 => TGN_GNb3Fa;Notch_:8/Fa;Notch_:9/GNb3Fa;Notch_:12
   modifier: TGN_Fringe (raises the rate)
   rate = Fringe_kf_OR5_5 * s1_TGN_Fringe * s1_TGN_sO14 / ((1 + s1_cis_sO3 / Fringe_Km_OR5_5 + s1_medial_sO3 / Fringe_Km_OR5_5 + s1_trans_sO3 / Fringe_Km_OR5_5 + s1_TGN_sO3 / Fringe_Km_OR5_5) * Fringe_Km_OR5_5)
218. TGN_reOR5_6: TGN_Fa;Notch_:8/GNb3Fa;Notch_:9/;Notch_:12 => TGN_GNb3Fa;Notch_:8/GNb3Fa;Notch_:9/;Notch_:12
   modifier: TGN_Fringe (raises the rate)
   rate = Fringe_kf_OR5_6 * s1_TGN_Fringe * s1_TGN_sO15 / ((1 + s1_cis_sO3 / Fringe_Km_OR5_6 + s1_medial_sO3 / Fringe_Km_OR5_6 + s1_trans_sO3 / Fringe_Km_OR5_6 + s1_TGN_sO3 / Fringe_Km_OR5_6) * Fringe_Km_OR5_6)
219. TGN_reOR5_7: TGN_Fa;Notch_:8/GNb3Fa;Notch_:9/Fa;Notch_:12 => TGN_GNb3Fa;Notch_:8/GNb3Fa;Notch_:9/Fa;Notch_:12
   modifier: TGN_Fringe (raises the rate)
   rate = Fringe_kf_OR5_7 * s1_TGN_Fringe * s1_TGN_sO16 / ((1 + s1_cis_sO3 / Fringe_Km_OR5_7 + s1_medial_sO3 / Fringe_Km_OR5_7 + s1_trans_sO3 / Fringe_Km_OR5_7 + s1_TGN_sO3 / Fringe_Km_OR5_7) * Fringe_Km_OR5_7)
220. Sec_reOR0_0: Sec_;Notch_:8/;Notch_:9/;Notch_:12 => Sec_;Notch_:8/Fa;Notch_:9/;Notch_:12
   modifier: Sec_OFUT1 (raises the rate)
   rate = OFUT1_kf_OR0_0 * s1_Sec_OFUT1 * s1_Sec_sO0 / ((1 + s1_cis_sO0 / OFUT1_Km_OR0_0 + s1_medial_sO0 / OFUT1_Km_OR0_0 + s1_trans_sO0 / OFUT1_Km_OR0_0 + s1_TGN_sO0 / OFUT1_Km_OR0_0 + s1_Sec_sO0 / OFUT1_Km_OR0_0) * OFUT1_Km_OR0_0)
221. Sec_reOR0_1: Sec_;Notch_:8/;Notch_:9/Fa;Notch_:12 => Sec_;Notch_:8/Fa;Notch_:9/Fa;Notch_:12
   modifier: Sec_OFUT1 (raises the rate)
   rate = OFUT1_kf_OR0_1 * s1_Sec_OFUT1 * s1_Sec_sO1 / ((1 + s1_cis_sO0 / OFUT1_Km_OR0_1 + s1_medial_sO0 / OFUT1_Km_OR0_1 + s1_trans_sO0 / OFUT1_Km_OR0_1 + s1_TGN_sO0 / OFUT1_Km_OR0_1 + s1_Sec_sO0 / OFUT1_Km_OR0_1) * OFUT1_Km_OR0_1)
222. Sec_reOR0_2: Sec_;Notch_:8/;Notch_:9/GNb3Fa;Notch_:12 => Sec_;Notch_:8/Fa;Notch_:9/GNb3Fa;Notch_:12
   modifier: Sec_OFUT1 (raises the rate)
   rate = OFUT1_kf_OR0_2 * s1_Sec_OFUT1 * s1_Sec_sO2 / ((1 + s1_cis_sO0 / OFUT1_Km_OR0_2 + s1_medial_sO0 / OFUT1_Km_OR0_2 + s1_trans_sO0 / OFUT1_Km_OR0_2 + s1_TGN_sO0 / OFUT1_Km_OR0_2 + s1_Sec_sO0 / OFUT1_Km_OR0_2) * OFUT1_Km_OR0_2)
223. Sec_reOR0_3: Sec_Fa;Notch_:8/;Notch_:9/;Notch_:12 => Sec_Fa;Notch_:8/Fa;Notch_:9/;Notch_:12
   modifier: Sec_OFUT1 (raises the rate)
   rate = OFUT1_kf_OR0_3 * s1_Sec_OFUT1 * s1_Sec_sO9 / ((1 + s1_cis_sO0 / OFUT1_Km_OR0_3 + s1_medial_sO0 / OFUT1_Km_OR0_3 + s1_trans_sO0 / OFUT1_Km_OR0_3 + s1_TGN_sO0 / OFUT1_Km_OR0_3 + s1_Sec_sO0 / OFUT1_Km_OR0_3) * OFUT1_Km_OR0_3)
224. Sec_reOR0_4: Sec_Fa;Notch_:8/;Notch_:9/Fa;Notch_:12 => Sec_Fa;Notch_:8/Fa;Notch_:9/Fa;Notch_:12
   modifier: Sec_OFUT1 (raises the rate)
   rate = OFUT1_kf_OR0_4 * s1_Sec_OFUT1 * s1_Sec_sO10 / ((1 + s1_cis_sO0 / OFUT1_Km_OR0_4 + s1_medial_sO0 / OFUT1_Km_OR0_4 + s1_trans_sO0 / OFUT1_Km_OR0_4 + s1_TGN_sO0 / OFUT1_Km_OR0_4 + s1_Sec_sO0 / OFUT1_Km_OR0_4) * OFUT1_Km_OR0_4)
225. Sec_reOR0_5: Sec_Fa;Notch_:8/;Notch_:9/GNb3Fa;Notch_:12 => Sec_Fa;Notch_:8/Fa;Notch_:9/GNb3Fa;Notch_:12
   modifier: Sec_OFUT1 (raises the rate)
   rate = OFUT1_kf_OR0_5 * s1_Sec_OFUT1 * s1_Sec_sO11 / ((1 + s1_cis_sO0 / OFUT1_Km_OR0_5 + s1_medial_sO0 / OFUT1_Km_OR0_5 + s1_trans_sO0 / OFUT1_Km_OR0_5 + s1_TGN_sO0 / OFUT1_Km_OR0_5 + s1_Sec_sO0 / OFUT1_Km_OR0_5) * OFUT1_Km_OR0_5)
226. Sec_reOR0_6: Sec_GNb3Fa;Notch_:8/;Notch_:9/;Notch_:12 => Sec_GNb3Fa;Notch_:8/Fa;Notch_:9/;Notch_:12
   modifier: Sec_OFUT1 (raises the rate)
   rate = OFUT1_kf_OR0_6 * s1_Sec_OFUT1 * s1_Sec_sO18 / ((1 + s1_cis_sO0 / OFUT1_Km_OR0_6 + s1_medial_sO0 / OFUT1_Km_OR0_6 + s1_trans_sO0 / OFUT1_Km_OR0_6 + s1_TGN_sO0 / OFUT1_Km_OR0_6 + s1_Sec_sO0 / OFUT1_Km_OR0_6) * OFUT1_Km_OR0_6)
227. Sec_reOR0_7: Sec_GNb3Fa;Notch_:8/;Notch_:9/Fa;Notch_:12 => Sec_GNb3Fa;Notch_:8/Fa;Notch_:9/Fa;Notch_:12
   modifier: Sec_OFUT1 (raises the rate)
   rate = OFUT1_kf_OR0_7 * s1_Sec_OFUT1 * s1_Sec_sO19 / ((1 + s1_cis_sO0 / OFUT1_Km_OR0_7 + s1_medial_sO0 / OFUT1_Km_OR0_7 + s1_trans_sO0 / OFUT1_Km_OR0_7 + s1_TGN_sO0 / OFUT1_Km_OR0_7 + s1_Sec_sO0 / OFUT1_Km_OR0_7) * OFUT1_Km_OR0_7)
228. Sec_reOR0_8: Sec_GNb3Fa;Notch_:8/;Notch_:9/GNb3Fa;Notch_:12 => Sec_GNb3Fa;Notch_:8/Fa;Notch_:9/GNb3Fa;Notch_:12
   modifier: Sec_OFUT1 (raises the rate)
   rate = OFUT1_kf_OR0_8 * s1_Sec_OFUT1 * s1_Sec_sO20 / ((1 + s1_cis_sO0 / OFUT1_Km_OR0_8 + s1_medial_sO0 / OFUT1_Km_OR0_8 + s1_trans_sO0 / OFUT1_Km_OR0_8 + s1_TGN_sO0 / OFUT1_Km_OR0_8 + s1_Sec_sO0 / OFUT1_Km_OR0_8) * OFUT1_Km_OR0_8)
229. Sec_reOR1_0: Sec_;Notch_:8/Fa;Notch_:9/;Notch_:12 => Sec_;Notch_:8/GNb3Fa;Notch_:9/;Notch_:12
   modifier: Sec_Fringe (raises the rate)
   rate = Fringe_kf_OR1_0 * s1_Sec_Fringe * s1_Sec_sO3 / ((1 + s1_cis_sO3 / Fringe_Km_OR1_0 + s1_medial_sO3 / Fringe_Km_OR1_0 + s1_trans_sO3 / Fringe_Km_OR1_0 + s1_TGN_sO3 / Fringe_Km_OR1_0 + s1_Sec_sO3 / Fringe_Km_OR1_0) * Fringe_Km_OR1_0)
230. Sec_reOR1_1: Sec_;Notch_:8/Fa;Notch_:9/Fa;Notch_:12 => Sec_;Notch_:8/GNb3Fa;Notch_:9/Fa;Notch_:12
   modifier: Sec_Fringe (raises the rate)
   rate = Fringe_kf_OR1_1 * s1_Sec_Fringe * s1_Sec_sO4 / ((1 + s1_cis_sO3 / Fringe_Km_OR1_1 + s1_medial_sO3 / Fringe_Km_OR1_1 + s1_trans_sO3 / Fringe_Km_OR1_1 + s1_TGN_sO3 / Fringe_Km_OR1_1 + s1_Sec_sO3 / Fringe_Km_OR1_1) * Fringe_Km_OR1_1)
231. Sec_reOR1_2: Sec_;Notch_:8/Fa;Notch_:9/GNb3Fa;Notch_:12 => Sec_;Notch_:8/GNb3Fa;Notch_:9/GNb3Fa;Notch_:12
   modifier: Sec_Fringe (raises the rate)
   rate = Fringe_kf_OR1_2 * s1_Sec_Fringe * s1_Sec_sO5 / ((1 + s1_cis_sO3 / Fringe_Km_OR1_2 + s1_medial_sO3 / Fringe_Km_OR1_2 + s1_trans_sO3 / Fringe_Km_OR1_2 + s1_TGN_sO3 / Fringe_Km_OR1_2 + s1_Sec_sO3 / Fringe_Km_OR1_2) * Fringe_Km_OR1_2)
232. Sec_reOR1_3: Sec_Fa;Notch_:8/Fa;Notch_:9/;Notch_:12 => Sec_Fa;Notch_:8/GNb3Fa;Notch_:9/;Notch_:12
   modifier: Sec_Fringe (raises the rate)
   rate = Fringe_kf_OR1_3 * s1_Sec_Fringe * s1_Sec_sO12 / ((1 + s1_cis_sO3 / Fringe_Km_OR1_3 + s1_medial_sO3 / Fringe_Km_OR1_3 + s1_trans_sO3 / Fringe_Km_OR1_3 + s1_TGN_sO3 / Fringe_Km_OR1_3 + s1_Sec_sO3 / Fringe_Km_OR1_3) * Fringe_Km_OR1_3)
233. Sec_reOR1_4: Sec_Fa;Notch_:8/Fa;Notch_:9/Fa;Notch_:12 => Sec_Fa;Notch_:8/GNb3Fa;Notch_:9/Fa;Notch_:12
   modifier: Sec_Fringe (raises the rate)
   rate = Fringe_kf_OR1_4 * s1_Sec_Fringe * s1_Sec_sO13 / ((1 + s1_cis_sO3 / Fringe_Km_OR1_4 + s1_medial_sO3 / Fringe_Km_OR1_4 + s1_trans_sO3 / Fringe_Km_OR1_4 + s1_TGN_sO3 / Fringe_Km_OR1_4 + s1_Sec_sO3 / Fringe_Km_OR1_4) * Fringe_Km_OR1_4)
234. Sec_reOR1_5: Sec_Fa;Notch_:8/Fa;Notch_:9/GNb3Fa;Notch_:12 => Sec_Fa;Notch_:8/GNb3Fa;Notch_:9/GNb3Fa;Notch_:12
   modifier: Sec_Fringe (raises the rate)
   rate = Fringe_kf_OR1_5 * s1_Sec_Fringe * s1_Sec_sO14 / ((1 + s1_cis_sO3 / Fringe_Km_OR1_5 + s1_medial_sO3 / Fringe_Km_OR1_5 + s1_trans_sO3 / Fringe_Km_OR1_5 + s1_TGN_sO3 / Fringe_Km_OR1_5 + s1_Sec_sO3 / Fringe_Km_OR1_5) * Fringe_Km_OR1_5)
235. Sec_reOR1_6: Sec_GNb3Fa;Notch_:8/Fa;Notch_:9/;Notch_:12 => Sec_GNb3Fa;Notch_:8/GNb3Fa;Notch_:9/;Notch_:12
   modifier: Sec_Fringe (raises the rate)
   rate = Fringe_kf_OR1_6 * s1_Sec_Fringe * s1_Sec_sO21 / ((1 + s1_cis_sO3 / Fringe_Km_OR1_6 + s1_medial_sO3 / Fringe_Km_OR1_6 + s1_trans_sO3 / Fringe_Km_OR1_6 + s1_TGN_sO3 / Fringe_Km_OR1_6 + s1_Sec_sO3 / Fringe_Km_OR1_6) * Fringe_Km_OR1_6)
236. Sec_reOR1_7: Sec_GNb3Fa;Notch_:8/Fa;Notch_:9/Fa;Notch_:12 => Sec_GNb3Fa;Notch_:8/GNb3Fa;Notch_:9/Fa;Notch_:12
   modifier: Sec_Fringe (raises the rate)
   rate = Fringe_kf_OR1_7 * s1_Sec_Fringe * s1_Sec_sO22 / ((1 + s1_cis_sO3 / Fringe_Km_OR1_7 + s1_medial_sO3 / Fringe_Km_OR1_7 + s1_trans_sO3 / Fringe_Km_OR1_7 + s1_TGN_sO3 / Fringe_Km_OR1_7 + s1_Sec_sO3 / Fringe_Km_OR1_7) * Fringe_Km_OR1_7)
237. Sec_reOR2_0: Sec_;Notch_:8/;Notch_:9/;Notch_:12 => Sec_;Notch_:8/;Notch_:9/Fa;Notch_:12
   modifier: Sec_OFUT1 (raises the rate)
   rate = OFUT1_kf_OR2_0 * s1_Sec_OFUT1 * s1_Sec_sO0 / ((1 + s1_cis_sO0 / OFUT1_Km_OR2_0 + s1_medial_sO0 / OFUT1_Km_OR2_0 + s1_trans_sO0 / OFUT1_Km_OR2_0 + s1_TGN_sO0 / OFUT1_Km_OR2_0 + s1_Sec_sO0 / OFUT1_Km_OR2_0) * OFUT1_Km_OR2_0)
238. Sec_reOR2_1: Sec_;Notch_:8/Fa;Notch_:9/;Notch_:12 => Sec_;Notch_:8/Fa;Notch_:9/Fa;Notch_:12
   modifier: Sec_OFUT1 (raises the rate)
   rate = OFUT1_kf_OR2_1 * s1_Sec_OFUT1 * s1_Sec_sO3 / ((1 + s1_cis_sO0 / OFUT1_Km_OR2_1 + s1_medial_sO0 / OFUT1_Km_OR2_1 + s1_trans_sO0 / OFUT1_Km_OR2_1 + s1_TGN_sO0 / OFUT1_Km_OR2_1 + s1_Sec_sO0 / OFUT1_Km_OR2_1) * OFUT1_Km_OR2_1)
239. Sec_reOR2_2: Sec_;Notch_:8/GNb3Fa;Notch_:9/;Notch_:12 => Sec_;Notch_:8/GNb3Fa;Notch_:9/Fa;Notch_:12
   modifier: Sec_OFUT1 (raises the rate)
   rate = OFUT1_kf_OR2_2 * s1_Sec_OFUT1 * s1_Sec_sO6 / ((1 + s1_cis_sO0 / OFUT1_Km_OR2_2 + s1_medial_sO0 / OFUT1_Km_OR2_2 + s1_trans_sO0 / OFUT1_Km_OR2_2 + s1_TGN_sO0 / OFUT1_Km_OR2_2 + s1_Sec_sO0 / OFUT1_Km_OR2_2) * OFUT1_Km_OR2_2)
240. Sec_reOR2_3: Sec_Fa;Notch_:8/;Notch_:9/;Notch_:12 => Sec_Fa;Notch_:8/;Notch_:9/Fa;Notch_:12
   modifier: Sec_OFUT1 (raises the rate)
   rate = OFUT1_kf_OR2_3 * s1_Sec_OFUT1 * s1_Sec_sO9 / ((1 + s1_cis_sO0 / OFUT1_Km_OR2_3 + s1_medial_sO0 / OFUT1_Km_OR2_3 + s1_trans_sO0 / OFUT1_Km_OR2_3 + s1_TGN_sO0 / OFUT1_Km_OR2_3 + s1_Sec_sO0 / OFUT1_Km_OR2_3) * OFUT1_Km_OR2_3)
241. Sec_reOR2_4: Sec_Fa;Notch_:8/Fa;Notch_:9/;Notch_:12 => Sec_Fa;Notch_:8/Fa;Notch_:9/Fa;Notch_:12
   modifier: Sec_OFUT1 (raises the rate)
   rate = OFUT1_kf_OR2_4 * s1_Sec_OFUT1 * s1_Sec_sO12 / ((1 + s1_cis_sO0 / OFUT1_Km_OR2_4 + s1_medial_sO0 / OFUT1_Km_OR2_4 + s1_trans_sO0 / OFUT1_Km_OR2_4 + s1_TGN_sO0 / OFUT1_Km_OR2_4 + s1_Sec_sO0 / OFUT1_Km_OR2_4) * OFUT1_Km_OR2_4)
242. Sec_reOR2_5: Sec_Fa;Notch_:8/GNb3Fa;Notch_:9/;Notch_:12 => Sec_Fa;Notch_:8/GNb3Fa;Notch_:9/Fa;Notch_:12
   modifier: Sec_OFUT1 (raises the rate)
   rate = OFUT1_kf_OR2_5 * s1_Sec_OFUT1 * s1_Sec_sO15 / ((1 + s1_cis_sO0 / OFUT1_Km_OR2_5 + s1_medial_sO0 / OFUT1_Km_OR2_5 + s1_trans_sO0 / OFUT1_Km_OR2_5 + s1_TGN_sO0 / OFUT1_Km_OR2_5 + s1_Sec_sO0 / OFUT1_Km_OR2_5) * OFUT1_Km_OR2_5)
243. Sec_reOR2_6: Sec_GNb3Fa;Notch_:8/;Notch_:9/;Notch_:12 => Sec_GNb3Fa;Notch_:8/;Notch_:9/Fa;Notch_:12
   modifier: Sec_OFUT1 (raises the rate)
   rate = OFUT1_kf_OR2_6 * s1_Sec_OFUT1 * s1_Sec_sO18 / ((1 + s1_cis_sO0 / OFUT1_Km_OR2_6 + s1_medial_sO0 / OFUT1_Km_OR2_6 + s1_trans_sO0 / OFUT1_Km_OR2_6 + s1_TGN_sO0 / OFUT1_Km_OR2_6 + s1_Sec_sO0 / OFUT1_Km_OR2_6) * OFUT1_Km_OR2_6)
244. Sec_reOR2_7: Sec_GNb3Fa;Notch_:8/Fa;Notch_:9/;Notch_:12 => Sec_GNb3Fa;Notch_:8/Fa;Notch_:9/Fa;Notch_:12
   modifier: Sec_OFUT1 (raises the rate)
   rate = OFUT1_kf_OR2_7 * s1_Sec_OFUT1 * s1_Sec_sO21 / ((1 + s1_cis_sO0 / OFUT1_Km_OR2_7 + s1_medial_sO0 / OFUT1_Km_OR2_7 + s1_trans_sO0 / OFUT1_Km_OR2_7 + s1_TGN_sO0 / OFUT1_Km_OR2_7 + s1_Sec_sO0 / OFUT1_Km_OR2_7) * OFUT1_Km_OR2_7)
245. Sec_reOR2_8: Sec_GNb3Fa;Notch_:8/GNb3Fa;Notch_:9/;Notch_:12 => Sec_GNb3Fa;Notch_:8/GNb3Fa;Notch_:9/Fa;Notch_:12
   modifier: Sec_OFUT1 (raises the rate)
   rate = OFUT1_kf_OR2_8 * s1_Sec_OFUT1 * s1_Sec_sO24 / ((1 + s1_cis_sO0 / OFUT1_Km_OR2_8 + s1_medial_sO0 / OFUT1_Km_OR2_8 + s1_trans_sO0 / OFUT1_Km_OR2_8 + s1_TGN_sO0 / OFUT1_Km_OR2_8 + s1_Sec_sO0 / OFUT1_Km_OR2_8) * OFUT1_Km_OR2_8)
246. Sec_reOR3_0: Sec_;Notch_:8/;Notch_:9/Fa;Notch_:12 => Sec_;Notch_:8/;Notch_:9/GNb3Fa;Notch_:12
   modifier: Sec_Fringe (raises the rate)
   rate = Fringe_kf_OR3_0 * s1_Sec_Fringe * s1_Sec_sO1 / ((1 + s1_cis_sO3 / Fringe_Km_OR3_0 + s1_medial_sO3 / Fringe_Km_OR3_0 + s1_trans_sO3 / Fringe_Km_OR3_0 + s1_TGN_sO3 / Fringe_Km_OR3_0 + s1_Sec_sO3 / Fringe_Km_OR3_0) * Fringe_Km_OR3_0)
247. Sec_reOR3_1: Sec_;Notch_:8/Fa;Notch_:9/Fa;Notch_:12 => Sec_;Notch_:8/Fa;Notch_:9/GNb3Fa;Notch_:12
   modifier: Sec_Fringe (raises the rate)
   rate = Fringe_kf_OR3_1 * s1_Sec_Fringe * s1_Sec_sO4 / ((1 + s1_cis_sO3 / Fringe_Km_OR3_1 + s1_medial_sO3 / Fringe_Km_OR3_1 + s1_trans_sO3 / Fringe_Km_OR3_1 + s1_TGN_sO3 / Fringe_Km_OR3_1 + s1_Sec_sO3 / Fringe_Km_OR3_1) * Fringe_Km_OR3_1)
248. Sec_reOR3_2: Sec_;Notch_:8/GNb3Fa;Notch_:9/Fa;Notch_:12 => Sec_;Notch_:8/GNb3Fa;Notch_:9/GNb3Fa;Notch_:12
   modifier: Sec_Fringe (raises the rate)
   rate = Fringe_kf_OR3_2 * s1_Sec_Fringe * s1_Sec_sO7 / ((1 + s1_cis_sO3 / Fringe_Km_OR3_2 + s1_medial_sO3 / Fringe_Km_OR3_2 + s1_trans_sO3 / Fringe_Km_OR3_2 + s1_TGN_sO3 / Fringe_Km_OR3_2 + s1_Sec_sO3 / Fringe_Km_OR3_2) * Fringe_Km_OR3_2)
249. Sec_reOR3_3: Sec_Fa;Notch_:8/;Notch_:9/Fa;Notch_:12 => Sec_Fa;Notch_:8/;Notch_:9/GNb3Fa;Notch_:12
   modifier: Sec_Fringe (raises the rate)
   rate = Fringe_kf_OR3_3 * s1_Sec_Fringe * s1_Sec_sO10 / ((1 + s1_cis_sO3 / Fringe_Km_OR3_3 + s1_medial_sO3 / Fringe_Km_OR3_3 + s1_trans_sO3 / Fringe_Km_OR3_3 + s1_TGN_sO3 / Fringe_Km_OR3_3 + s1_Sec_sO3 / Fringe_Km_OR3_3) * Fringe_Km_OR3_3)
250. Sec_reOR3_4: Sec_Fa;Notch_:8/Fa;Notch_:9/Fa;Notch_:12 => Sec_Fa;Notch_:8/Fa;Notch_:9/GNb3Fa;Notch_:12
   modifier: Sec_Fringe (raises the rate)
   rate = Fringe_kf_OR3_4 * s1_Sec_Fringe * s1_Sec_sO13 / ((1 + s1_cis_sO3 / Fringe_Km_OR3_4 + s1_medial_sO3 / Fringe_Km_OR3_4 + s1_trans_sO3 / Fringe_Km_OR3_4 + s1_TGN_sO3 / Fringe_Km_OR3_4 + s1_Sec_sO3 / Fringe_Km_OR3_4) * Fringe_Km_OR3_4)
251. Sec_reOR3_5: Sec_Fa;Notch_:8/GNb3Fa;Notch_:9/Fa;Notch_:12 => Sec_Fa;Notch_:8/GNb3Fa;Notch_:9/GNb3Fa;Notch_:12
   modifier: Sec_Fringe (raises the rate)
   rate = Fringe_kf_OR3_5 * s1_Sec_Fringe * s1_Sec_sO16 / ((1 + s1_cis_sO3 / Fringe_Km_OR3_5 + s1_medial_sO3 / Fringe_Km_OR3_5 + s1_trans_sO3 / Fringe_Km_OR3_5 + s1_TGN_sO3 / Fringe_Km_OR3_5 + s1_Sec_sO3 / Fringe_Km_OR3_5) * Fringe_Km_OR3_5)
252. Sec_reOR3_6: Sec_GNb3Fa;Notch_:8/;Notch_:9/Fa;Notch_:12 => Sec_GNb3Fa;Notch_:8/;Notch_:9/GNb3Fa;Notch_:12
   modifier: Sec_Fringe (raises the rate)
   rate = Fringe_kf_OR3_6 * s1_Sec_Fringe * s1_Sec_sO19 / ((1 + s1_cis_sO3 / Fringe_Km_OR3_6 + s1_medial_sO3 / Fringe_Km_OR3_6 + s1_trans_sO3 / Fringe_Km_OR3_6 + s1_TGN_sO3 / Fringe_Km_OR3_6 + s1_Sec_sO3 / Fringe_Km_OR3_6) * Fringe_Km_OR3_6)
253. Sec_reOR3_7: Sec_GNb3Fa;Notch_:8/Fa;Notch_:9/Fa;Notch_:12 => Sec_GNb3Fa;Notch_:8/Fa;Notch_:9/GNb3Fa;Notch_:12
   modifier: Sec_Fringe (raises the rate)
   rate = Fringe_kf_OR3_7 * s1_Sec_Fringe * s1_Sec_sO22 / ((1 + s1_cis_sO3 / Fringe_Km_OR3_7 + s1_medial_sO3 / Fringe_Km_OR3_7 + s1_trans_sO3 / Fringe_Km_OR3_7 + s1_TGN_sO3 / Fringe_Km_OR3_7 + s1_Sec_sO3 / Fringe_Km_OR3_7) * Fringe_Km_OR3_7)
254. Sec_reOR4_0: Sec_;Notch_:8/;Notch_:9/;Notch_:12 => Sec_Fa;Notch_:8/;Notch_:9/;Notch_:12
   modifier: Sec_OFUT1 (raises the rate)
   rate = OFUT1_kf_OR4_0 * s1_Sec_OFUT1 * s1_Sec_sO0 / ((1 + s1_cis_sO0 / OFUT1_Km_OR4_0 + s1_medial_sO0 / OFUT1_Km_OR4_0 + s1_trans_sO0 / OFUT1_Km_OR4_0 + s1_TGN_sO0 / OFUT1_Km_OR4_0 + s1_Sec_sO0 / OFUT1_Km_OR4_0) * OFUT1_Km_OR4_0)
255. Sec_reOR4_1: Sec_;Notch_:8/;Notch_:9/Fa;Notch_:12 => Sec_Fa;Notch_:8/;Notch_:9/Fa;Notch_:12
   modifier: Sec_OFUT1 (raises the rate)
   rate = OFUT1_kf_OR4_1 * s1_Sec_OFUT1 * s1_Sec_sO1 / ((1 + s1_cis_sO0 / OFUT1_Km_OR4_1 + s1_medial_sO0 / OFUT1_Km_OR4_1 + s1_trans_sO0 / OFUT1_Km_OR4_1 + s1_TGN_sO0 / OFUT1_Km_OR4_1 + s1_Sec_sO0 / OFUT1_Km_OR4_1) * OFUT1_Km_OR4_1)
256. Sec_reOR4_2: Sec_;Notch_:8/;Notch_:9/GNb3Fa;Notch_:12 => Sec_Fa;Notch_:8/;Notch_:9/GNb3Fa;Notch_:12
   modifier: Sec_OFUT1 (raises the rate)
   rate = OFUT1_kf_OR4_2 * s1_Sec_OFUT1 * s1_Sec_sO2 / ((1 + s1_cis_sO0 / OFUT1_Km_OR4_2 + s1_medial_sO0 / OFUT1_Km_OR4_2 + s1_trans_sO0 / OFUT1_Km_OR4_2 + s1_TGN_sO0 / OFUT1_Km_OR4_2 + s1_Sec_sO0 / OFUT1_Km_OR4_2) * OFUT1_Km_OR4_2)
257. Sec_reOR4_3: Sec_;Notch_:8/Fa;Notch_:9/;Notch_:12 => Sec_Fa;Notch_:8/Fa;Notch_:9/;Notch_:12
   modifier: Sec_OFUT1 (raises the rate)
   rate = OFUT1_kf_OR4_3 * s1_Sec_OFUT1 * s1_Sec_sO3 / ((1 + s1_cis_sO0 / OFUT1_Km_OR4_3 + s1_medial_sO0 / OFUT1_Km_OR4_3 + s1_trans_sO0 / OFUT1_Km_OR4_3 + s1_TGN_sO0 / OFUT1_Km_OR4_3 + s1_Sec_sO0 / OFUT1_Km_OR4_3) * OFUT1_Km_OR4_3)
258. Sec_reOR4_4: Sec_;Notch_:8/Fa;Notch_:9/Fa;Notch_:12 => Sec_Fa;Notch_:8/Fa;Notch_:9/Fa;Notch_:12
   modifier: Sec_OFUT1 (raises the rate)
   rate = OFUT1_kf_OR4_4 * s1_Sec_OFUT1 * s1_Sec_sO4 / ((1 + s1_cis_sO0 / OFUT1_Km_OR4_4 + s1_medial_sO0 / OFUT1_Km_OR4_4 + s1_trans_sO0 / OFUT1_Km_OR4_4 + s1_TGN_sO0 / OFUT1_Km_OR4_4 + s1_Sec_sO0 / OFUT1_Km_OR4_4) * OFUT1_Km_OR4_4)
259. Sec_reOR4_5: Sec_;Notch_:8/Fa;Notch_:9/GNb3Fa;Notch_:12 => Sec_Fa;Notch_:8/Fa;Notch_:9/GNb3Fa;Notch_:12
   modifier: Sec_OFUT1 (raises the rate)
   rate = OFUT1_kf_OR4_5 * s1_Sec_OFUT1 * s1_Sec_sO5 / ((1 + s1_cis_sO0 / OFUT1_Km_OR4_5 + s1_medial_sO0 / OFUT1_Km_OR4_5 + s1_trans_sO0 / OFUT1_Km_OR4_5 + s1_TGN_sO0 / OFUT1_Km_OR4_5 + s1_Sec_sO0 / OFUT1_Km_OR4_5) * OFUT1_Km_OR4_5)
260. Sec_reOR4_6: Sec_;Notch_:8/GNb3Fa;Notch_:9/;Notch_:12 => Sec_Fa;Notch_:8/GNb3Fa;Notch_:9/;Notch_:12
   modifier: Sec_OFUT1 (raises the rate)
   rate = OFUT1_kf_OR4_6 * s1_Sec_OFUT1 * s1_Sec_sO6 / ((1 + s1_cis_sO0 / OFUT1_Km_OR4_6 + s1_medial_sO0 / OFUT1_Km_OR4_6 + s1_trans_sO0 / OFUT1_Km_OR4_6 + s1_TGN_sO0 / OFUT1_Km_OR4_6 + s1_Sec_sO0 / OFUT1_Km_OR4_6) * OFUT1_Km_OR4_6)
261. Sec_reOR4_7: Sec_;Notch_:8/GNb3Fa;Notch_:9/Fa;Notch_:12 => Sec_Fa;Notch_:8/GNb3Fa;Notch_:9/Fa;Notch_:12
   modifier: Sec_OFUT1 (raises the rate)
   rate = OFUT1_kf_OR4_7 * s1_Sec_OFUT1 * s1_Sec_sO7 / ((1 + s1_cis_sO0 / OFUT1_Km_OR4_7 + s1_medial_sO0 / OFUT1_Km_OR4_7 + s1_trans_sO0 / OFUT1_Km_OR4_7 + s1_TGN_sO0 / OFUT1_Km_OR4_7 + s1_Sec_sO0 / OFUT1_Km_OR4_7) * OFUT1_Km_OR4_7)
262. Sec_reOR4_8: Sec_;Notch_:8/GNb3Fa;Notch_:9/GNb3Fa;Notch_:12 => Sec_Fa;Notch_:8/GNb3Fa;Notch_:9/GNb3Fa;Notch_:12
   modifier: Sec_OFUT1 (raises the rate)
   rate = OFUT1_kf_OR4_8 * s1_Sec_OFUT1 * s1_Sec_sO8 / ((1 + s1_cis_sO0 / OFUT1_Km_OR4_8 + s1_medial_sO0 / OFUT1_Km_OR4_8 + s1_trans_sO0 / OFUT1_Km_OR4_8 + s1_TGN_sO0 / OFUT1_Km_OR4_8 + s1_Sec_sO0 / OFUT1_Km_OR4_8) * OFUT1_Km_OR4_8)
263. Sec_reOR5_0: Sec_Fa;Notch_:8/;Notch_:9/;Notch_:12 => Sec_GNb3Fa;Notch_:8/;Notch_:9/;Notch_:12
   modifier: Sec_Fringe (raises the rate)
   rate = Fringe_kf_OR5_0 * s1_Sec_Fringe * s1_Sec_sO9 / ((1 + s1_cis_sO3 / Fringe_Km_OR5_0 + s1_medial_sO3 / Fringe_Km_OR5_0 + s1_trans_sO3 / Fringe_Km_OR5_0 + s1_TGN_sO3 / Fringe_Km_OR5_0 + s1_Sec_sO3 / Fringe_Km_OR5_0) * Fringe_Km_OR5_0)
264. Sec_reOR5_1: Sec_Fa;Notch_:8/;Notch_:9/Fa;Notch_:12 => Sec_GNb3Fa;Notch_:8/;Notch_:9/Fa;Notch_:12
   modifier: Sec_Fringe (raises the rate)
   rate = Fringe_kf_OR5_1 * s1_Sec_Fringe * s1_Sec_sO10 / ((1 + s1_cis_sO3 / Fringe_Km_OR5_1 + s1_medial_sO3 / Fringe_Km_OR5_1 + s1_trans_sO3 / Fringe_Km_OR5_1 + s1_TGN_sO3 / Fringe_Km_OR5_1 + s1_Sec_sO3 / Fringe_Km_OR5_1) * Fringe_Km_OR5_1)
265. Sec_reOR5_2: Sec_Fa;Notch_:8/;Notch_:9/GNb3Fa;Notch_:12 => Sec_GNb3Fa;Notch_:8/;Notch_:9/GNb3Fa;Notch_:12
   modifier: Sec_Fringe (raises the rate)
   rate = Fringe_kf_OR5_2 * s1_Sec_Fringe * s1_Sec_sO11 / ((1 + s1_cis_sO3 / Fringe_Km_OR5_2 + s1_medial_sO3 / Fringe_Km_OR5_2 + s1_trans_sO3 / Fringe_Km_OR5_2 + s1_TGN_sO3 / Fringe_Km_OR5_2 + s1_Sec_sO3 / Fringe_Km_OR5_2) * Fringe_Km_OR5_2)
266. Sec_reOR5_3: Sec_Fa;Notch_:8/Fa;Notch_:9/;Notch_:12 => Sec_GNb3Fa;Notch_:8/Fa;Notch_:9/;Notch_:12
   modifier: Sec_Fringe (raises the rate)
   rate = Fringe_kf_OR5_3 * s1_Sec_Fringe * s1_Sec_sO12 / ((1 + s1_cis_sO3 / Fringe_Km_OR5_3 + s1_medial_sO3 / Fringe_Km_OR5_3 + s1_trans_sO3 / Fringe_Km_OR5_3 + s1_TGN_sO3 / Fringe_Km_OR5_3 + s1_Sec_sO3 / Fringe_Km_OR5_3) * Fringe_Km_OR5_3)
267. Sec_reOR5_4: Sec_Fa;Notch_:8/Fa;Notch_:9/Fa;Notch_:12 => Sec_GNb3Fa;Notch_:8/Fa;Notch_:9/Fa;Notch_:12
   modifier: Sec_Fringe (raises the rate)
   rate = Fringe_kf_OR5_4 * s1_Sec_Fringe * s1_Sec_sO13 / ((1 + s1_cis_sO3 / Fringe_Km_OR5_4 + s1_medial_sO3 / Fringe_Km_OR5_4 + s1_trans_sO3 / Fringe_Km_OR5_4 + s1_TGN_sO3 / Fringe_Km_OR5_4 + s1_Sec_sO3 / Fringe_Km_OR5_4) * Fringe_Km_OR5_4)
268. Sec_reOR5_5: Sec_Fa;Notch_:8/Fa;Notch_:9/GNb3Fa;Notch_:12 => Sec_GNb3Fa;Notch_:8/Fa;Notch_:9/GNb3Fa;Notch_:12
   modifier: Sec_Fringe (raises the rate)
   rate = Fringe_kf_OR5_5 * s1_Sec_Fringe * s1_Sec_sO14 / ((1 + s1_cis_sO3 / Fringe_Km_OR5_5 + s1_medial_sO3 / Fringe_Km_OR5_5 + s1_trans_sO3 / Fringe_Km_OR5_5 + s1_TGN_sO3 / Fringe_Km_OR5_5 + s1_Sec_sO3 / Fringe_Km_OR5_5) * Fringe_Km_OR5_5)
269. Sec_reOR5_6: Sec_Fa;Notch_:8/GNb3Fa;Notch_:9/;Notch_:12 => Sec_GNb3Fa;Notch_:8/GNb3Fa;Notch_:9/;Notch_:12
   modifier: Sec_Fringe (raises the rate)
   rate = Fringe_kf_OR5_6 * s1_Sec_Fringe * s1_Sec_sO15 / ((1 + s1_cis_sO3 / Fringe_Km_OR5_6 + s1_medial_sO3 / Fringe_Km_OR5_6 + s1_trans_sO3 / Fringe_Km_OR5_6 + s1_TGN_sO3 / Fringe_Km_OR5_6 + s1_Sec_sO3 / Fringe_Km_OR5_6) * Fringe_Km_OR5_6)
270. Sec_reOR5_7: Sec_Fa;Notch_:8/GNb3Fa;Notch_:9/Fa;Notch_:12 => Sec_GNb3Fa;Notch_:8/GNb3Fa;Notch_:9/Fa;Notch_:12
   modifier: Sec_Fringe (raises the rate)
   rate = Fringe_kf_OR5_7 * s1_Sec_Fringe * s1_Sec_sO16 / ((1 + s1_cis_sO3 / Fringe_Km_OR5_7 + s1_medial_sO3 / Fringe_Km_OR5_7 + s1_trans_sO3 / Fringe_Km_OR5_7 + s1_TGN_sO3 / Fringe_Km_OR5_7 + s1_Sec_sO3 / Fringe_Km_OR5_7) * Fringe_Km_OR5_7)
271. cis_transportO0: cis_;Notch_:8/;Notch_:9/;Notch_:12 => medial_;Notch_:8/;Notch_:9/;Notch_:12
   rate = cis_transport_O0 * s1_cis_sO0
272. cis_transportO3: cis_;Notch_:8/Fa;Notch_:9/;Notch_:12 => medial_;Notch_:8/Fa;Notch_:9/;Notch_:12
   rate = cis_transport_O3 * s1_cis_sO3
273. cis_transportO1: cis_;Notch_:8/;Notch_:9/Fa;Notch_:12 => medial_;Notch_:8/;Notch_:9/Fa;Notch_:12
   rate = cis_transport_O1 * s1_cis_sO1
274. cis_transportO4: cis_;Notch_:8/Fa;Notch_:9/Fa;Notch_:12 => medial_;Notch_:8/Fa;Notch_:9/Fa;Notch_:12
   rate = cis_transport_O4 * s1_cis_sO4
275. cis_transportO2: cis_;Notch_:8/;Notch_:9/GNb3Fa;Notch_:12 => medial_;Notch_:8/;Notch_:9/GNb3Fa;Notch_:12
   rate = cis_transport_O2 * s1_cis_sO2
276. cis_transportO5: cis_;Notch_:8/Fa;Notch_:9/GNb3Fa;Notch_:12 => medial_;Notch_:8/Fa;Notch_:9/GNb3Fa;Notch_:12
   rate = cis_transport_O5 * s1_cis_sO5
277. cis_transportO9: cis_Fa;Notch_:8/;Notch_:9/;Notch_:12 => medial_Fa;Notch_:8/;Notch_:9/;Notch_:12
   rate = cis_transport_O9 * s1_cis_sO9
278. cis_transportO12: cis_Fa;Notch_:8/Fa;Notch_:9/;Notch_:12 => medial_Fa;Notch_:8/Fa;Notch_:9/;Notch_:12
   rate = cis_transport_O12 * s1_cis_sO12
279. cis_transportO10: cis_Fa;Notch_:8/;Notch_:9/Fa;Notch_:12 => medial_Fa;Notch_:8/;Notch_:9/Fa;Notch_:12
   rate = cis_transport_O10 * s1_cis_sO10
280. cis_transportO13: cis_Fa;Notch_:8/Fa;Notch_:9/Fa;Notch_:12 => medial_Fa;Notch_:8/Fa;Notch_:9/Fa;Notch_:12
   rate = cis_transport_O13 * s1_cis_sO13
281. cis_transportO11: cis_Fa;Notch_:8/;Notch_:9/GNb3Fa;Notch_:12 => medial_Fa;Notch_:8/;Notch_:9/GNb3Fa;Notch_:12
   rate = cis_transport_O11 * s1_cis_sO11
282. cis_transportO14: cis_Fa;Notch_:8/Fa;Notch_:9/GNb3Fa;Notch_:12 => medial_Fa;Notch_:8/Fa;Notch_:9/GNb3Fa;Notch_:12
   rate = cis_transport_O14 * s1_cis_sO14
283. cis_transportO18: cis_GNb3Fa;Notch_:8/;Notch_:9/;Notch_:12 => medial_GNb3Fa;Notch_:8/;Notch_:9/;Notch_:12
   rate = cis_transport_O18 * s1_cis_sO18
284. cis_transportO21: cis_GNb3Fa;Notch_:8/Fa;Notch_:9/;Notch_:12 => medial_GNb3Fa;Notch_:8/Fa;Notch_:9/;Notch_:12
   rate = cis_transport_O21 * s1_cis_sO21
285. cis_transportO19: cis_GNb3Fa;Notch_:8/;Notch_:9/Fa;Notch_:12 => medial_GNb3Fa;Notch_:8/;Notch_:9/Fa;Notch_:12
   rate = cis_transport_O19 * s1_cis_sO19
286. cis_transportO22: cis_GNb3Fa;Notch_:8/Fa;Notch_:9/Fa;Notch_:12 => medial_GNb3Fa;Notch_:8/Fa;Notch_:9/Fa;Notch_:12
   rate = cis_transport_O22 * s1_cis_sO22
287. cis_transportO20: cis_GNb3Fa;Notch_:8/;Notch_:9/GNb3Fa;Notch_:12 => medial_GNb3Fa;Notch_:8/;Notch_:9/GNb3Fa;Notch_:12
   rate = cis_transport_O20 * s1_cis_sO20
288. cis_transportO23: cis_GNb3Fa;Notch_:8/Fa;Notch_:9/GNb3Fa;Notch_:12 => medial_GNb3Fa;Notch_:8/Fa;Notch_:9/GNb3Fa;Notch_:12
   rate = cis_transport_O23 * s1_cis_sO23